Reaction: H(+) [side 1] + 22:0-18:1-PS [side 2] + ADP [side 1] + phosphate [side 1] = 22:0-18:1-PS [side 1] + ATP [side 1] + H2O [side 1]
Mass and charge balanced. Transport between compartments.

The same reaction in each source database:
- ModelSEED: H2O [inside] + ATP [inside] + 1-22:0-2-18:1-phosphatidylserine [inside] = ADP [inside] + Phosphate [inside] + H+ [inside] + 1-22:0-2-18:1-phosphatidylserine [outside]

Names: Mg2+-ATPase; 3.6.3.1-RXN.ce.metaexp.CPD-8404_CPD-8404; ATP phosphohydrolase (phospholipid-flipping); aminophospholipid-transporting ATPase; flippase; phospholipid-translocating ATPase
EC numbers: 3.6.3.1 (Transferred entry: 7.6.2.1)
Source identifiers: ModelSEED rxn18332
MetaNetX MNXR174659
